A compound

Properties:
  Formula: C3H8NO6P
  Exact mass: 185.0089
  Mol weight: 185.07

Reactions:
  this compound + H2O <=> L-Serine + Orthophosphate (R00582, EC 3.1.3.3)
  Diphosphate + L-Serine <=> Orthophosphate + this compound (R00584, EC 2.7.1.80)
  this compound + 2-Oxoglutarate <=> 3-Phosphonooxypyruvate + L-Glutamate (R04173, EC 2.6.1.52)
  this compound + Hydrogen sulfide <=> L-Cysteine + Orthophosphate (R07274, EC 2.5.1.47, 2.5.1.65)
  this compound + tRNA(Cys) + ATP <=> O-Phosphoseryl-tRNA(Cys) + Diphosphate + AMP (R08576, EC 6.1.1.27)
  this compound + Sulfite <=> L-Cysteate + Orthophosphate (R09530, EC 2.5.1.76)
  this compound + Thiocarboxy-[sulfur-carrier protein] <=> [Sulfur-carrier protein]-Gly-NH-CH2-C(O)-S-L-cysteine + Orthophosphate (R10610, EC 2.5.1.113)
  this compound + L-Glutamate <=> N-[(2S)-2-Amino-2-carboxyethyl]-L-glutamate + Orthophosphate (R11705, EC 2.5.1.140)
  this compound + Thiosulfate <=> S-Sulfo-L-cysteine + Orthophosphate (R12092, EC 2.8.5.1)
  ADP + L-Serine <=> AMP + this compound (R12342, EC 2.7.1.226)
  ATP + L-Serine <=> ADP + this compound (R12344, EC 2.7.1.225)

Pathways:
  Glycine, serine and threonine metabolism (map00260)
  Cysteine and methionine metabolism (map00270)
  Methane metabolism (map00680)
  Aminoacyl-tRNA biosynthesis (map00970)
  Biosynthesis of various siderophores (map00975)
  Biosynthesis of various antibiotics (map00998)
  Metabolic pathways (map01100)
  Biosynthesis of secondary metabolites (map01110)
  Microbial metabolism in diverse environments (map01120)
  Carbon metabolism (map01200)
  Biosynthesis of amino acids (map01230)

Modules:
  Serine biosynthesis, glycerate-3P => serine (M00020)
  Staphyloferrin B biosynthesis, L-serine => staphyloferrin B (M00875)

The compound described above: O-Phospho-L-serine
KEGG compound C01005
Also called: L-O-Phosphoserine; 3-Phosphoserine; Dexfosfoserine; 3-Phospho-L-serine

Comment:
  O-Phospho-D-serine

Cross-references:
  CAS: 407-41-0
  PubChem: 4251
  ChEBI: 15811
  KNApSAcK: C00007287
  PDB-CCD: SEP[PDBj]
  J-GLOBAL: J136.545B
